FAM76B (family with sequence similarity 76, member B)
Signalling relations curated in SPIKE. Organism: Homo sapiens.

Upstream: ATM regulates (effect not stated) FAM76B by phosphorylation [Matsuoka 2007, PMID 17525332]
Interacts with: KRTAP4-12 (Y2H) [PMID 16189514]